Relations of Homo sapiens ATP6V1B1 in PathBank, through Pathway Commons
These relations were computed from reaction records, so a cited paper may support only one of the underlying steps.

ATP6V1B1 catalyses a step that follows the step catalysed by HAGH; LDHA; MDH2.